Organism: Homo sapiens

Steps (the source gives no order; links and order are inferred where one step's product is used by another):

Reaction 1: Transport with reaction
Reaction: HDAC4 {O-phospho-L-serine, O-phospho-L-threonine} [cytoplasm] -> HDAC4 [nucleus]
Leads to: step 7, step 10, step 5, step 11, step 12, step 6, step 13, step 8, step 14, step 2

Reaction 2: Complex assembly
Reaction: Ran/GTP/Exportin 1 + HDAC4 -> Ran/GTP/Exportin 1/HDAC4
Location: nucleus
Where:
  Ran/GTP/Exportin 1 = complex of Exportin 1 (XPO1), Ran, GTP
  Ran/GTP/Exportin 1/HDAC4 = complex of HDAC4, Exportin 1 (XPO1), Ran, GTP
Leads to: step 3

Reaction 3: Transport
Reaction: Ran/GTP/Exportin 1/HDAC4 [nucleus] -> Ran/GTP/Exportin 1/HDAC4 [cytoplasm]
Catalysed by: NPC
Where:
  NPC = complex of NUP210, RanBP2, NUP153, NUP214, NUP62
Leads to: step 4

Reaction 4: Complex assembly
Reaction: SUMO1 + Ran/GTP/Exportin 1/HDAC4 -> Ran/GTP/Exportin 1 + SUMO1/HDAC4 {form 2}
Location: cytoplasm
Catalysed by: NPC/RanGAP1/SUMO1/Ubc9
Where:
  SUMO1/HDAC4 {form 2} = complex of SUMO1, HDAC4 {sumoylated lysine at 559}
  NPC/RanGAP1/SUMO1/Ubc9 = complex of NUP210, SUMO1, RanBP2, RanGAP1, NUP153, Ubc9 (UBE2I), NUP214, NUP62
Evidence (PubMed): 12032081

Reaction 5: Complex assembly
Reaction: Ubc9 (UBE2I) + HDAC4 -> HDAC4/Ubc9
Location: nucleus
Where:
  HDAC4/Ubc9 = complex of HDAC4, Ubc9 (UBE2I)
Evidence (PubMed): 16166628
Leads to: step 7

Reaction 6: Complex assembly
Reaction: HDAC3 [nucleus] + SMRT (N-CoR2) (NCOR2) + HDAC4 [nucleus] -> HDAC4/HDAC3/SMRT (N-CoR2) [nucleus]
Where:
  HDAC4/HDAC3/SMRT (N-CoR2) = complex of SMRT (N-CoR2) (NCOR2), HDAC4, HDAC3
Evidence (PubMed): 11804585, 10220385
Leads to: step 7

Reaction 7: Complex assembly
Reaction: MEF2C {N-acetylated L-lysine at 424} + HDAC4 -> HDAC4/MEF2C {inactive}
Location: nucleus
Catalysed by: HDAC4/HDAC3/SMRT (N-CoR2) | HDAC4/Ubc9
Where:
  HDAC4/MEF2C {inactive} = complex of MEF2C {sumoylated lysine at 424}, HDAC4
Evidence (PubMed): 16166628

Reaction 8: Complex assembly
Reaction: CaMK II delta B (CAMK2A) + HDAC4 -> HDAC4/CaMK II delta B
Location: nucleus
Where:
  HDAC4/CaMK II delta B = complex of CaMK II delta B (CAMK2A), HDAC4
Evidence (PubMed): 16767219
Leads to: step 9

Reaction 9: Transport
Reaction: HDAC4/CaMK II delta B [nucleus] -> HDAC4/CaMK II delta B [cytoplasm]

Reaction 10: Complex assembly
Reaction: SRF + HDAC4 -> HDAC4/SRF {inactive}
Location: nucleus
Negative regulators: CAMK IV (CAMK4)
Where:
  HDAC4/SRF {inactive} = complex of SRF, HDAC4
Evidence (PubMed): 12663674

Reaction 11: Complex assembly
Reaction: GATA1 + HDAC4 -> GATA1/HDAC4
Location: nucleus
Where:
  GATA1/HDAC4 = complex of GATA1, HDAC4

Reaction 12: Complex assembly
Reaction: RFXANK + HDAC4 -> HDAC4/RFXANK
Location: nucleus
Where:
  HDAC4/RFXANK = complex of RFXANK, HDAC4

Reaction 13: Complex assembly
Reaction: ER alpha (ESR1) + HDAC4 -> HDAC4/ER alpha {inactive}
Location: nucleus
Where:
  HDAC4/ER alpha {inactive} = complex of HDAC4, ER alpha (ESR1)
Evidence (PubMed): 16051668

Reaction 14: Complex assembly
Reaction: ANKRA2 + HDAC4 -> HDAC4/ANKRA2
Location: nucleus
Where:
  HDAC4/ANKRA2 = complex of ANKRA2, HDAC4

Reaction 15: Complex assembly
Reaction: HDAC6 + HSP90 (HSP90AA1) {N-acetylated L-lysine} -> Hsp90/HDAC6
Location: cytoplasm
Where:
  Hsp90/HDAC6 = complex of HSP90 (HSP90AA1), HDAC6
Evidence (PubMed): 15916966
Leads to: step 16

Reaction 16: Complex assembly
Reaction: Hsp90/HDAC6 + GR (NR3C1) -> Glucocorticoid receptor/Hsp90/HDAC6
Location: cytoplasm
Where:
  Glucocorticoid receptor/Hsp90/HDAC6 = complex of HSP90 (HSP90AA1), GR (NR3C1), HDAC6
Leads to: step 17

Reaction 17: Transport
Reaction: Glucocorticoid receptor/Hsp90/HDAC6 [cytoplasm] -> Glucocorticoid receptor/Hsp90/HDAC6 [nucleus]

Reaction 18: Transport
Reaction: HDAC6 [cytoplasm] -> HDAC6 [nucleus]
Leads to: step 19

Reaction 19: Complex assembly
Reaction: HDAC11 + HDAC6 -> HDAC6/HDAC11
Location: nucleus
Where:
  HDAC6/HDAC11 = complex of HDAC11, HDAC6
Evidence (PubMed): 11948178

Reaction 20
Reaction: Histones -> Histones {inactive}
Location: nucleus
Catalysed by: HDAC Class II
Where:
  Histones = complex of 2 H3 (H3C15), 2 H2B, 2 H2A, 2 H4 (H4C1)
  Histones {inactive} = complex of 2 H2B, 2 H4 (H4C1), 2 H2A, 2 H3 (H3C15)
  HDAC Class II = any of HDAC9, HDAC7a, HDAC5, HDAC6, HDAC10, HDAC11, HDAC4
Leads to: positive regulation of chromatin silencing

Reaction 21: Complex assembly
Reaction: HDAC4 {O-phospho-L-serine, O-phospho-L-threonine} + 14-3-3 E (YWHAE) -> HDAC4/14-3-3 E
Location: cytoplasm
Where:
  HDAC4/14-3-3 E = complex of 14-3-3 E (YWHAE), HDAC4 {O-phospho-L-serine, O-phospho-L-threonine}
Evidence (PubMed): 10869435
Leads to: nuclear import

Reaction 22: Complex assembly
Reaction: HDAC6 + Tubulin -> Tubulin/HDAC6
Location: cytoplasm
Where:
  Tubulin = complex of beta Tubulin (TUBB2A) {N-acetylated L-lysine}, alpha Tubulin (TUBA1B) {N-acetylated L-lysine at 40}
  Tubulin/HDAC6 = complex of alpha Tubulin (TUBA1B) {inactive}, HDAC6, beta Tubulin (TUBB2A) {inactive}
Evidence (PubMed): 12024216, 12606581
Leads to: cell motility

Reaction 23: Transport
Reaction: HDAC7 [cytoplasm] -> HDAC7 [nucleus]
Leads to: step 24

Reaction 24: Complex assembly
Reaction: HDAC3 + HDAC7 -> HDAC7/HDAC3 {active}
Location: nucleus
Where:
  HDAC7/HDAC3 {active} = complex of HDAC7, HDAC3
Evidence (PubMed): 11466315

Reaction 25: Complex assembly
Reaction: HDAC4 {O-phospho-L-serine, O-phospho-L-threonine} + YWHAB -> HDAC4/YWHAB
Location: cytoplasm
Where:
  HDAC4/YWHAB = complex of YWHAB, HDAC4 {O-phospho-L-serine, O-phospho-L-threonine}
Leads to: nuclear import

Reaction 26: Complex assembly
Reaction: YWHAB + HDAC5 {O-phospho-L-serine, O-phospho-L-threonine} -> HDAC5/YWHAB
Location: cytoplasm
Where:
  HDAC5/YWHAB = complex of HDAC5 {O-phospho-L-serine, O-phospho-L-threonine}, YWHAB
Leads to: nuclear import

Reaction 27: Complex assembly
Reaction: 14-3-3 E (YWHAE) + HDAC5 {O-phospho-L-serine, O-phospho-L-threonine} -> HDAC5/14-3-3 E
Location: cytoplasm
Where:
  HDAC5/14-3-3 E = complex of HDAC5 {O-phospho-L-serine, O-phospho-L-threonine}, 14-3-3 E (YWHAE)
Leads to: nuclear import

Reaction 28: Transport with reaction
Reaction: HDAC5 {O-phospho-L-serine, O-phospho-L-threonine} [cytoplasm] -> HDAC5 [nucleus]
Leads to: step 29, step 30, step 31, step 32, step 33

Reaction 29: Complex assembly
Reaction: HDAC5 + RFXANK -> HDAC5/RFXANK
Location: nucleus
Where:
  HDAC5/RFXANK = complex of RFXANK, HDAC5

Reaction 30: Complex assembly
Reaction: HDAC5 [nucleus] + BCL6/BCoR -> HDAC5/BCL6/BCoR [nucleus]
Where:
  BCL6/BCoR = complex of BCL6, BCoR
  HDAC5/BCL6/BCoR = complex of BCL6, HDAC5, BCoR
Evidence (PubMed): 10898795

Reaction 31: Complex assembly
Reaction: HDAC5 + ANKRA2 -> HDAC5/ANKRA2
Location: nucleus
Where:
  HDAC5/ANKRA2 = complex of ANKRA2, HDAC5
Evidence (PubMed): 16236793

Reaction 32: Complex assembly
Reaction: HDAC5 + GATA2 -> GATA2/HDAC5
Location: nucleus
Where:
  GATA2/HDAC5 = complex of HDAC5, GATA2
Evidence (PubMed): 11567998

Reaction 33: Complex assembly
Reaction: HDAC5 + GATA1 -> GATA1/HDAC5 {inactive}
Location: nucleus
Where:
  GATA1/HDAC5 {inactive} = complex of GATA1, HDAC5
Evidence (PubMed): 14668799

Reaction 34: Transport
Reaction: HDAC9 [cytoplasm] -> HDAC9 [nucleus]

Reaction 35: Complex assembly
Reaction: HDAC5 + GNB1/GNG2 -> G beta/gamma/HDAC5 {inactive}
Location: cytoplasm
Catalysed by: GRK2 {active}
Where:
  GNB1/GNG2 = complex of GNG2, GNB1
  G beta/gamma/HDAC5 {inactive} = complex of GNG2, GNB1, HDAC5
Evidence (PubMed): 16221676

Reaction 36: Transport
Reaction: HDAC10 [cytoplasm] -> HDAC10 [nucleus]

Members (43): ANKRA2, BCL6, BCOR, CAMK2A, CAMK4, ESR1, GATA1, GATA2, GNB1, GNG2, GRK2, H2AC20, H2BC21, H3C15, H4C1, HDAC10, HDAC11, HDAC3, HDAC4, HDAC5, HDAC6, HDAC7, HDAC9, HSP90AA1, MEF2C, NCOR2, NR3C1, NUP153, NUP210, NUP214, NUP62, RAN, RANBP2, RANGAP1, RFXANK, SRF, SUMO1, TUBA1B, TUBB2A, UBE2I, XPO1, YWHAB, YWHAE

Pathway: Signaling events mediated by HDAC Class II
NCI-Nature Pathway Interaction Database hdac_classii_pathway

Outcomes:
- positive regulation of chromatin silencing: activators (+): Histones {inactive}
- nuclear import: negative regulators: HDAC4/14-3-3 E
- nuclear import: negative regulators: HDAC4/YWHAB
- nuclear import: negative regulators: HDAC5/14-3-3 E
- nuclear import: negative regulators: HDAC5/YWHAB
- cell motility: activators (+): Tubulin/HDAC6